myxothiazol
Rattus norvegicus, Comparative Toxicogenomics Database, MeSH C030517

Interactions in context:
- myxothiazol inhibits the reaction [Oxygen deficiency results in increased expression of EPAS1 protein] (PMID 18353899)
- myxothiazol promotes the reaction [Adenosine Triphosphate results in increased activity of P2RX2 protein] (PMID 19793987)

Effects on cell and tissue processes:
- myxothiazol inhibits the reaction [Thenoyltrifluoroacetone results in increased superoxide anion generation], in Liver, Mitochondria (PMID 28478158)
- myxothiazol promotes the reaction [Triclosan results in increased superoxide anion generation], in Liver, Mitochondria (PMID 28478158)
- myxothiazol results in increased superoxide anion generation, in Liver, Mitochondria (PMID 28478158)
- Triclosan promotes the reaction [myxothiazol results in increased superoxide anion generation], in Liver, Mitochondria (PMID 28478158)
